tRNA(Gly)
Type: small molecule
Organism: Homo sapiens
Identifier: CHEBI:29176

Curated causal relations that act on it:
- Nucleolar ribonuclease P complex (complex: RPP25, RPP40, POP7, RPP14, POP4, RPP38, RPP30, RPP21, POP1, POP5) up-regulates the quantity of tRNA(Gly) (small molecule) by chemical modification.
  Evidence (PMID 30454648; Homo sapiens): Ribonuclease (RNase) P is a ubiquitous ribozyme that cleaves the 5' leader from precursor tRNAs. Here, we report cryo-electron microscopy structures of the human nuclear RNase P alone and in complex with tRNAVal. Human RNase P is a large ribonucleoprotein complex that contains 10 protein components and one catalytic RNA.
- RNA Polymerase III (complex: POLR3A, POLR1C, POLR3G, CRCP, POLR3D, POLR1D, POLR2E, POLR2H, POLR2K, POLR2F, POLR2L, POLR3C, POLR3F, POLR3E, POLR3B, POLR3K, POLR3H) up-regulates the quantity of tRNA(Gly) (small molecule) by chemical modification.
  Evidence (PMID 27911719; Homo sapiens): RNAPIII is specialized for transcription of short, abundant nonprotein-coding RNA transcripts. In addition to all tRNAs, RNAPIII transcribes the 5S rRNA and other essential RNAs, including the U6 small nuclear RNA (snRNA), the snR52 small nucleolar RNA and the RNA components of the signal recognition particle (SRP1) and RNase P (RPR1)
- GARS1 (Glycine--tRNA ligase) down-regulates the quantity of tRNA(Gly) (small molecule) by chemical modification.
  Evidence (PMID 24898252; Homo sapiens): Aminoacyl-tRNA synthetases are an ancient enzyme family that specifically charges tRNA molecules with cognate amino acids for protein synthesis. Glycyl- tRNA synthetase (GlyRS) is one of the most intriguing aminoacyl-tRNA synthetases due to its divergent quaternary structure and abnormal charging properties. . In this study we report crystal structures of wild type and mutant hGlyRS in complex with tRNA and with small substrates and describe the molecular details of enzymatic recognition of the key tRNA identity elements in the acceptor stem and the anticodon loop.